Reaction catalysed:
- 2 (2E,6E,10E)-geranylgeranyl diphosphate + NADPH + H(+) = all-trans-lycopaoctaene + 2 diphosphate + NADP(+)
Rhea reactions: 2 (2E,6E,10E)-geranylgeranyl diphosphate + NADPH + H(+) = all-trans-lycopaoctaene + 2 diphosphate + NADP(+) (RHEA:58176); 2 phytyl diphosphate + NADPH + H(+) = (14E,18E)-lycopadiene + 2 diphosphate + NADP(+) (RHEA:58184)
Cofactors recorded on its proteins: Mg(2+) (1)

Swiss-Prot proteins (1 in 1 organisms):
- Botryococcus braunii (Green alga): LOS (A0A142ZC57)

This is EC 2.5.1.148, lycopaoctaene synthase.
Class: Transferases (EC 2.-.-.-) > Transferring alkyl or aryl groups, other than methyl groups (EC 2.5.-.-) > Transferring alkyl or aryl groups, other than methyl groups (EC 2.5.1.-)
Comments:
- The enzyme, characterized from the green microalga Botryococcus braunii race L, in involved in biosynthesis of (14E,18E)-lycopadiene.
- In vitro, the enzyme can accept (2E,6E)-farnesyl diphosphate and phytyl diphosphate as substrates, and is also able to catalyze the condensation of two different substrate molecules, forming chimeric products.
- However, the use of these alternative substrates is not significant in vivo.
